Regulated entity: NR1D1
Type: protein
Organism: Homo sapiens
Identifier: P20393
Protein name: Nuclear receptor subfamily 1 group D member 1

Curated causal relations that act on it:
C1D (Nuclear nucleic acid-binding protein C1D) up-regulates the activity of NR1D1 by binding.
  Evidence (PMID 9405624; Homo sapiens, HeLa cell; 2): SUN-CoR is a protein involved in transcriptional repression by nuclear hormone receptors. The C terminus of SUN-CoR interacts with TR and RevErb in vitro and associates with RevErb in cells, SUN-CoR potentiates repression by both receptors in cells, and the N terminus of SUN-CoR contains an intrinsic repression domain.

NR2E3 (Photoreceptor-specific nuclear receptor) up-regulates NR1D1 by binding.
  Evidence (PMID 15190009; Homo sapiens): All four proteins, nr2e3, nr1d1, nrl and crx, could be co-immunoprecipitated from the bovine retinal nuclear extract, suggesting their existence in a multi-protein transcriptional regulatory complex in vivo.

GSK3B (Glycogen synthase kinase-3 beta) up-regulates NR1D1 by phosphorylation at Ser59 (FPPSPTGsLTQDPAR), Ser55 (CPTYFPPsPTGSLTQ).
  Evidence (PMID 16484495; Homo sapiens): We show here that gsk3beta phosphorylates and stabilizes the orphan nuclear receptor rev-erbalpha, a negative component of the circadian clock.

PPARG (Peroxisome proliferator-activated receptor gamma) increases the expression of NR1D1 by transcriptional regulation.
  Evidence (PMID 12821652; Mus musculus, 3T3-L1 cell): Mutations of the 5' or 3' half-sites of the response element totally abrogated PPARgamma binding and transcriptional activation, identifying this site as a novel type of functional PPARgamma response element. Finally, ectopic expression of Rev-Erbalpha in 3T3-L1 preadipocytes potentiated adipocyte differentiation induced by the PPARgamma ligand rosiglitazone. These results identify Rev-Erbalpha as a target gene of PPARgamma in adipose tissue and demonstrate a role for this nuclear receptor as a promoter of adipocyte differentiation.

PPARGC1A (Peroxisome proliferator-activated receptor gamma coactivator 1-alpha) increases the expression of NR1D1 by transcriptional regulation.
  Evidence (PMID 17476214; Homo sapiens, Hep-G2 cell): Transcriptional coactivator PGC-1α integrates the mammalian clock and energy metabolism. Here we show that PGC-1alpha (Ppargc1a), a transcriptional coactivator that regulates energy metabolism, is rhythmically expressed in the liver and skeletal muscle of mice. PGC-1alpha stimulates the expression of clock genes, notably Bmal1 (Arntl) and Rev-erbalpha (Nr1d1), through coactivation of the ROR family of orphan nuclear receptors. Chromatin immunoprecipitation (ChIP) assays in HepG2 cells indicate that PGC-1α is present near RORE on the proximal Bmal1 promoter.These results indicate that PGC-1α activates Bmal1 transcription by altering the local chromatin environment from a repressive to an active state.

RORA (Nuclear receptor ROR-alpha) down-regulates the activity of NR1D1 by binding.
  Evidence (PMID 20817722; Homo sapiens, Hep-G2 cell): Direct Regulation of the NPAS2 Promoter by RORα and REV-ERBα. it appears in the context of the NPAS2 promoter RORα functions as a transcriptional activator, but REV-ERBα may only function as an inhibitor of RORα activity by blocking binding.